# Polycomb repressive complex 1, RING1-PCGF2-CBX2-PHC1 variant
Organism: Homo sapiens
Complex Portal accession: CPX-2605
Also called: RING1A-PCGF2-CBX2-PHC1 complex; Canonical PRC1 complex; cPRC1.2 complex

E3 ubiquitin-protein ligase that acts as a transcriptional repressor by mediating the monoubiquitination of Lys-119 of histone H2A, compacting chromatin, stalling RNA polymerase II and transcriptionally silencing genes critical for development. CBX2 stably binds to mitotic chromosomes, recruiting the canonical PRC1 components and this may be involved in chromosomal segregation and instability. CBX2 may recognize H3K27me3 in the chromatin but this may not be the main driver of its interaction with chromatin.

Properties: The RING1 and PCGF component associate through extensive contacts between partially hydrophilic surfaces of their RING fingers, forming a heterodimeric RING ubiquitin ligase. The Ub-like motif in RING1 binds the CBX protein. Ub-like motifs of PCGF2/4 proteins bind PHC family members. PRC1 aggregates may form in a cooperativity-driven, hierarchical manner, for example through heterodimerization of RING1-RING2. MBT domain (IPR004092) proteins are often found associated with these complexes.

Gene Ontology: chromatin (GO:0000785); heterochromatin formation (GO:0031507); PRC1 complex (GO:0035102); histone ubiquitin ligase activity (H2A-K119 specific) (GO:0140862); negative regulation of DNA-templated transcription (GO:0045892)

Components:
PCGF2 (Polycomb group RING finger protein 2, UniProt P35227)
PHC1 (Polyhomeotic-like protein 1, UniProt P78364)
RING1 (E3 ubiquitin-protein ligase RING1, UniProt Q06587)
CBX2 (Chromobox protein homolog 2, UniProt Q14781)

EC: 2.3.2.27
Evidence: biological system reconstruction evidence based on inference from background scientific knowledge used in manual assertion (ECO:0005547)
References: PMID 28087428, PMID 34009336, PMID 34680880, PMID 22325352